Rapid-acting glutamatergic antidepressants: the path to ketamine and beyond
Rapid-acting glutamatergic antidepressants: the path to ketamine and beyond. John H. Krystal, et al. Biol Psychiatry. ;73(12):1133-1141. PMC3671489, F3

A figure illustrating a link between the neurobiology of depression and the mechanisms through which ketamine produces its antidepressant effects.A. Two consequences of glial deficits or dysfunction on glutamate neurotransmission are illustrated. It is hypothesized that glial loss elevates glutamate levels (blue circles) in the extracellular space. On the left side, this figure depicts how glutamate overflow may stimulate inhibitory presynaptic mGluR2 receptors, located at the periphery of these glutamate synapses. Through this mechanism, glial loss may depress glutamate neurotransmission, compromising functional connectivity. The right side of this figure shows elevated extracellular glutamate causing overstimulation of extrasynaptic NMDA receptors, particularly those containing the GluN2B subunit. Through this mechanism, glial loss may activate a signaling cascade responsible for loss of dendritic spines and dendritic regression, contributing to impaired functional connectivity.B. Ketamine is thought to produce its antidepressant effects by disinhibiting the release of glutamate by the presynaptic neuron, increasing the stimulation of the “go” pathway, i.e., postsynaptic AMPA receptors and signaling via the Akt/mTOR pathway (). In addition, it blocks extrasynaptic NMDA receptors, reducing signaling via ElF2, which suppresses BDNF levels (). Although other ketamine effects may contribute in important ways to its antidepressant effects, these converging effects of ketamine may contribute to its capacity to rapidly increase the number of dendritic spines and to restore aspects of functional connectivity.

Automatic matches of the figure's words to Homo sapiens gene names (unchecked): GRM5, GRIN2C, GRM4, GRM1, GRIN2A, GRM7, GRM6, GRIN2D, GRIN1, GRM2, GRM3, GRIN3A, GRM8, GRIN3B, GRIN2B
